MNXR122490: reaction in the MetaNetX namespace

Reaction: H(+) (MNXM1) + geranylgeranyl bacteriopheophytin (MNXM731880) + NADPH (MNXM738702) = NADP(+) (MNXM5) + dihydrogeranylgeranyl bacteriopheophytin (MNXM726830)
Mass and charge balanced.
Compounds:
- H(+) (MNXM1; mnx:PROTON), H, charge 1, SMILES [H+]
- geranylgeranyl bacteriopheophytin (MNXM731880; metacycM:CPD-9098), C55H69N4O6, charge -1, SMILES CCC1C2=N/C(=C\C3=C(C(C)=O)C(C)=C(/C=C4\N=C(C5=C6N\C(=C/2)C(C)=C6C(=O)[C-]5C(=O)OC)[C@@H](CCC(=O)OC/C=C(\C)CC/C=C(\C)CC/C=C(\C)CCC=C(C)C)[C@@H]4C)N3)C1C
- NADPH (MNXM738702; chebi:57783), C21H26N7O17P3, charge -4, SMILES NC(=O)C1=CN([C@@H]2O[C@H](COP(=O)([O-])OP(=O)([O-])OC[C@H]3O[C@@H](N4C=NC5=C4N=CN=C5N)[C@H](OP(=O)([O-])[O-])[C@@H]3O)[C@@H](O)[C@H]2O)C=CC1
- NADP(+) (MNXM5; chebi:58349), C21H25N7O17P3, charge -3, SMILES NC(=O)C1=CC=C[N+]([C@@H]2O[C@H](COP(=O)([O-])OP(=O)([O-])OC[C@H]3O[C@@H](N4C=NC5=C4N=CN=C5N)[C@H](OP(=O)([O-])[O-])[C@@H]3O)[C@@H](O)[C@H]2O)=C1
- dihydrogeranylgeranyl bacteriopheophytin (MNXM726830; metacycM:CPD-9099), C55H71N4O6, charge -1, SMILES CCC1/C2=C/C3=C(C)C4=C(N3)/C(=C3\N=C(/C=C5\N/C(=C\C(=N2)C1C)C(C(C)=O)=C5C)[C@@H](C)[C@@H]3CCC(=O)OC/C=C(\C)CCC[C@H](C)CC/C=C(\C)CCC=C(C)C)[C-](C(=O)OC)C4=O

The same reaction in each source database:
- MetaCyc RXN-8794: dihydrogeranylgeranyl bacteriopheophytin + NADP+ <= geranylgeranyl bacteriopheophytin + NADPH + H+
